Pyruvate Metabolism in Shigella dysenteriae Sd197
Subsystem of iSDY_1059, a genome-scale metabolic model of Shigella dysenteriae Sd197. It holds 9 reactions and 18 genes.

1. Acetate kinase (ACKr), EC 2.7.2.15, 2.7.2.1
   Acetate + ATP <-> Acetyl phosphate + ADP  (cytosol)
   Genes: tdcD or ackA or purT
   Rhea 11354, 11355; KEGG R00315; MetaNetX MNXR95269

2. Phosphotransacetylase (PTAr), EC 2.3.1.8
   Acetyl-CoA + Phosphate <-> Acetyl phosphate + Coenzyme A  (cytosol)
   Genes: pta
   Rhea 19521, 19523; KEGG R00230; MetaNetX MNXR103319

3. Alcohol dehydrogenase (ethanol) (ALCD2x), EC 1.1.1.71, 1.1.1.1
   Ethanol + Nicotinamide adenine dinucleotide <-> Acetaldehyde + H+ + Nicotinamide adenine dinucleotide - reduced  (cytosol)
   Genes: adhP or adhE
   Rhea 25292, 25290; KEGG R00754; MetaNetX MNXR95725

4. Acetaldehyde dehydrogenase (acetylating) (ACALD), EC 1.2.1.10
   Acetaldehyde + Coenzyme A + Nicotinamide adenine dinucleotide <-> Acetyl-CoA + H+ + Nicotinamide adenine dinucleotide - reduced  (cytosol)
   Genes: adhE
   Rhea 23290, 23291; KEGG R00228; MetaNetX MNXR95210

5. Pyruvate synthase (POR5)
   Coenzyme A + 2 Flavodoxin semi oxidized + Pyruvate <-> Acetyl-CoA + CO2 + 2 Flavodoxin reduced + H+  (cytosol)
   Genes: (fldA and ydbK) or (fldB and ydbK)
   MetaNetX MNXR103064

6. D-lactate dehydrogenase (LDH_D), EC 1.1.1.28
   D-Lactate + Nicotinamide adenine dinucleotide <-> H+ + Nicotinamide adenine dinucleotide - reduced + Pyruvate  (cytosol)
   Genes: dld or ldhA
   Rhea 16370, 16371; KEGG R00704; MetaNetX MNXR101037

7. Pyruvate formate lyase (PFL), EC 2.3.1.54
   Coenzyme A + Pyruvate -> Acetyl-CoA + Formate  (cytosol)
   Genes: (pflA and pflB) or (pflA and tdcE) or (pflD and pflC) or ((pflA and pflB) and yfiD)
   Rhea 11847, 11845; KEGG R00212; MetaNetX MNXR102514

8. Pyruvate flavodoxin oxidoreductase (PFOR), EC 1.2.7.-, 1.2.7.1
   Coenzyme A + Flavodoxin (oxidized) - obsolete + H+ + Pyruvate -> Acetyl-CoA + CO2 + Flavodoxin (reduced) - obsolete  (cytosol)
   Genes: (fldA and ydbK) or (fldB and ydbK)
   KEGG R10866; MetaNetX MNXR102515

9. Oxaloacetate decarboxylase (OAADC), EC 4.1.1.3, 1.1.1.38, 1.1.1.40
   H+ + Oxaloacetate -> CO2 + Pyruvate  (cytosol)
   Genes: eda
   Rhea 15641, 15642; KEGG R00217; MetaNetX MNXR102097